IBD_IEC
Organism: Homo sapiens
SIGNOR pathway: SIGNOR-IBD_IEC

Main pathways activated in the Intestinal Epithelial Cell (IEC) during Inflammatory Bowel diseases (IBD), which include Crohn's disease and Ulcerative Colitis. During IBDs, aberrant activation of signaling pathways such as NF-κB, MAPK, and PI3K/Akt/mTOR, together with dysregulation of the inflammasome (NLRP3), induces increased production of pro-inflammatory cytokines, alterations in proliferation and apoptosis, and modulation of the mucosal immune response. Furthermore, impaired autophagy further contributes to the persistence of inflammation and damage to the intestinal epithelial barrier.

Causal relations, from stimulus to outcome:
1. ATG16L1 (Autophagy-related protein 16-1) is a component of ATG12/5/16L1 (complex).
  Evidence (PMID 18321988; Homo sapiens, HEK-293 cell): Atg12 is conjugated to atg5 and forms an approximately 800-kda protein complex with atg16l (referred to as atg16l complex).
2. IKBKG (NF-kappa-B essential modulator) is a component of IKK-complex (complex); acting in IKK-complex.
  Evidence (PMID 12192055; Homo sapiens): The n-terminal domain of ikkgamma is required both for the binding of ikkalfa and ikkbeta and their assembly into a high-molecular-weight complex essential for activation
3. NFKB1 (Nuclear factor NF-kappa-B p105 subunit) [nuclear factor] is a component of NfKb-p65/p50 (complex) [nuclear factor].
  Evidence (PMID 9450761; Homo sapiens): Here we report the crystal structure at 2.9 a resolution of the p50/p65 heterodimer bound to the kappab dna
4. IL1B (Interleukin-1 beta) [extracellular] up-regulates Immune_response (phenotype) (indirect).
  Evidence (PMID 32283152; Homo sapiens): High levels of expression of IL-1B, IFN-γ, IP-10, and monocyte chemoattractant protein 1 (MCP-1) have been detected in patients with COVID-19. These inflammatory cytokines may activate the T-helper type 1 (Th1) cell response. Th1 activation is a key event in the activation of specific immunity.
5. IL6 (Interleukin-6) [extracellular] up-regulates Inflammation (phenotype) (indirect).
  Evidence (PMID 18231581; Homo sapiens): Induction and over-production of proinflammatory cytokines and chemokines, such as IL-6, IL-8, TNF-a and INF-c, were considered to be main mediators in the pathogenesis of SARS
6. CCL2 (C-C motif chemokine 2) [extracellular] up-regulates Inflammation (phenotype) (indirect).
  Evidence (PMID 32446778; Homo sapiens): In this scenario,the release by immune effector cells of large amounts of pro-in-flammatory cytokines (IFNα, IFNγ, IL-1β, IL-6, IL-12, IL-18, IL-33,TNFα, TGFβ) and chemokines (CXCL10, CXCL8, CXCL9, CCL2, CCL3,CCL5) precipitates and sustains the aberrant systemic inflammatory response.
7. CCL2 [extracellular] up-regulates Macrophage_activation (phenotype) (indirect).
  Evidence (PMID 32283152; Mus musculus): The rapid replication of SARS-CoV in BALB/c mice induces the delayed release of IFN-α/β, which is accompanied by the influx of many pathogenic inflammatory mononuclear macrophages. The accumulated mononuclear macrophages receive activating signals through the IFN-α/β receptors on their surface and produce more monocyte chemoattractants (such as CCL2, CCL7, and CCL12), resulting in the further accumulation of mononuclear macrophages.
8. TLR4 (Toll-like receptor 4) [receptor] up-regulates the activity of TIRAP by binding.
  Evidence (PMID 11544529; Homo sapiens, HEK-293 cell): Here we describe a protein, Mal (MyD88-adapter-like), which joins MyD88 as a cytoplasmic TlR-domain-containing protein in the human genome. Mal activates NF-_B, Jun amino-terminal kinase and extracellular signal-regulated kinase-1 and -2.
9. TLR4 [receptor] up-regulates the activity of TICAM1 by binding.
  Evidence (PMID 22664090; Mus musculus): To initiate the innate immune response, Toll-like receptors (TLRs) associate with cytoplasmic adaptor proteins through TIR (Toll/interleukin-1 receptor) domain interactions. The four principal signaling adaptor proteins include MyD88, MAL, TRIF and TRAM, and the fifth protein SARM, involved in negative regulation of TLR pathways, is usually considered a part of the TIR domain-containing adaptor protein group
10. TLR4 [receptor] up-regulates Differentiation (phenotype) (indirect).
  Evidence (PMID 28137827; Homo sapiens, acute myeloid leukemia cell): S100A9 induces differentiation of acute myeloid leukemia cells through TLR4.
11. TLR4 [receptor] up-regulates TICAM2 by binding.
  Evidence (PMID 18221795; Homo sapiens): Mappit analysis of early toll-like receptor signalling events.
12. GPCR (protein family) [receptor] up-regulates the activity of GNB/GNG (complex) by binding.
  Evidence (PMID 23994464; Homo sapiens): Instead, our current understanding is that the majority of GPCR signal transduction in neutrophils occurs through the G gamma/beta subunit. G-protein-coupled receptors in neutrophils primarily signal through the Gβγ heterodimer, activating two parallel pathways through PLCβ2/3 and PI3Kγ.
13. SLC15A1 (Solute carrier family 15 member 1) up-regulates the activity of muramyl dipeptide (small molecule) by binding.
  Evidence (PMID 15521010; Homo sapiens, Caco-2/BBe cell): HPepT1 transports muralyl dipeptide (MDP), activating NF-kB.
14. BIRC3 (Baculoviral IAP repeat-containing protein 3) up-regulates the activity of RIPK2 [receptor] by polyubiquitination.
  Evidence (PMID 21931591; Homo sapiens, HEK-293 cell): CIAP1/2 are direct E3 ligases conjugating diverse types of ubiquitin chains to receptor interacting proteins kinases 1 to 4 (RIP1-4).Together, our results demonstrate that depleting cIAP1/2 inhibits RIP1-4 mediated NF-kB activation without affecting RIP auto-phosphorylation.
15. SLC15A4 (Solute carrier family 15 member 4) up-regulates the activity of muramyl dipeptide (small molecule) by relocalization (indirect).
  Evidence (PMID 28450278; Homo sapiens, HEK-293-TrkB cell): SLC15A4 regulate MDP transport via bacterial ligands internalized endosomes.
16. mTORC2 (complex: MTOR, EEF1A1, PRR5, RICTOR, DEPTOR, MLST8) up-regulates the activity of AKT (protein family) by phosphorylation at Ser473 (RPHFPQFsYSASGTA).
  Evidence (PMID 15718470; Homo sapiens, HT-29 cell, A-549 cell): The rictor-mtor complex directly phosphorylated akt/pkb on ser473 in vitro and facilitated thr308 phosphorylation by pdk1
17. LUBAC (complex: RNF31, RBCK1) up-regulates the activity of RIPK2 [receptor] by polyubiquitination at Lys61 (PLLDSERkDVLREAE).
  Evidence (PMID 33935757; Homo sapiens, epithelial stem cell): RIPK2 is subjected to N-terminal methionine (Met1)-linked polyubiquitination by LUBAC after the interaction between RIPK2 and XIAP. Thus, K63-linked polyubiquitination and recruitment of LUBAC are indispensable steps for NF-κB activation by RIPK2.
18. PKA (protein family: PRKACA, PRKACG, PRKACB) destabilizes ATG16L1 by phosphorylation at Ser268 (SRAATRRsVSSFPVP).
  Evidence (PMID 31580256; in vitro): PKA phosphorylates ATG16L1α at Ser268 and ATG16L1β at Ser269, driving phosphorylation-dependent degradation of ATG16L1 protein.
19. PKA (protein family) up-regulates the activity of CREB1 [nuclear factor] by phosphorylation at Ser119 (EILSRRPsYRKILND).
  Evidence (PMID 8386317; Homo sapiens): CREB is phosphorylated on Ser133 by PKA (protein kinase A), promoting the recruitment of the co-activator proteins CBP (CREB-binding protein) and p300; this has been proposed to increase the transcription of CREB-dependent genes.
20. hsa-miR-150-5p (microRNA) represses the expression of RIPK2 [receptor] by post transcriptional regulation.
  Evidence (PMID 26391398; Mus musculus, RAW-264.7 cell): MiR-150 was identified as the Ac 2 PIM-sensitive miRNAs that targeted RIP2. Furthermore, macrophages transfected with specific miR-150 inhibitors either failed to reduce RIP2 expression and in the presence of Ac 2 PIM
21. hsamir7085p (microRNA) represses the expression of IKBKG by post transcriptional regulation.
  Evidence (PMID 25623956; Homo sapiens, human aortic endothelial cell): Transfection of endothelial cells with pre-miR-708 reduced IKK-γ protein levels compared to control groups.
22. hsa-mir-149-5p (microRNA) represses the expression of XIAP by post transcriptional regulation.
  Evidence (PMID 29731888; Homo sapiens, HO-8910PM): XIAP was identified as a direct target gene of miR-149 in ovarian cancer cells. It was further shown that XIAP expression was upregulated in ovarian cancer tissues and cell lines, while it was negatively correlated with miR-149 in these tissues and cells.
23. hsa-mir-223 (microRNA) up-regulates Differentiation (phenotype).
  Evidence (PMID 24708856; Homo sapiens): We found overexpression of miR-155 led to increase in cJUN, FOS and TRIB2, and decrease in MEIS1, GFI1, cMYC and JARID2.
24. hsa-miR-21-5p (microRNA) represses the expression of CCL20 [extracellular] by post transcriptional regulation.
  Evidence (PMID 22099878; Homo sapiens, SW-480 cell): As miR-21 regulates the expression of a luciferase construct which contains the 30UTR of CCL20 mRNA, we suggest that miR-21 regulates CCL20 gene expression by a regulatory element present in the 3UTR of CCL20 mRNA.
25. hsa-mir-186-5p (microRNA) represses the expression of XIAP by post transcriptional regulation.
  Evidence (PMID 30816481; Homo sapiens, cardiomyocyte cell line): The dual luciferase reporter gene experiment found that miR-186-5p could directly combine with the 3'-UTR of XIAP mRNA and further inhibit XIAP expression directly.
26. hsa-mir-98-5p (microRNA) represses the expression of CHUK by post transcriptional regulation.
  Evidence (PMID 25623956; Homo sapiens, human aortic endothelial cell): Transfection of endothelial cells with pre-miR-98 reduced CHUK levels, compared to control groups.
27. hsa-mir-146a-5p (microRNA) represses the expression of IRAK1 by post transcriptional regulation.
  Evidence (PMID 25623956; Homo sapiens, human aortic endothelial cell): MiR-146a has anti-inflammatory action by directly targeting IRAK to inhibit NF-κB signaling, which exerts negative feedback control on the biogenesis of this miR.
28. hsa-miR-143-3p (microRNA) represses the expression of MAP3K7 by post transcriptional regulation.
  Evidence (PMID 26391398; Mus musculus, RAW-264.7 cell): To establish that Map3k7 is a true target of miR-143, we used classical luciferase assays on the 3'-UTR. Consistent with previous findings, Ac 2 PIM mimetics, or co-treatment of Ac 2 PIM with MDP or transfection with miR-143 (in the case of Map3k7) significantly reduced luciferase activity on the 3'-UTR of Map3k7 WT
29. hsa-miR-106a (non-coding RNA) destabilizes ATG16L1 by post transcriptional regulation.
  Evidence (PMID 33505399; Homo sapiens, HEK-293H cell): Overexpression of miR-106a results in a significant decrease in ATG16L1 expression levels. miR-106a inhibitor significantly enhanced luciferase activity in HEK 293T cells confirming that ATG16L1 is a putative target of miR-106a.
30. RIPK2 (Receptor-interacting serine/threonine-protein kinase 2) [receptor] up-regulates the activity of TRAF6 by binding.
  Evidence (PMID 33935757; Homo sapiens, intestine-407 cell): Binding of bacterial MDP or viral RNA to NOD2 results in the association of RIPK2 with TRAF6 and subsequent activation of TRAF6.
31. muramyl dipeptide (small molecule) up-regulates the activity of NOD2 by binding.
  Evidence (PMID 23275943; Homo sapiens, HT-29 cell): MDP can activate several immune signaling pathways, including the NOD2-dependent pathway, through a specific interaction between NOD2 and MDP, resulting in nuclear factor-κB (NF-κB) activation.
32. muramyl dipeptide (small molecule) up-regulates the activity of TLR2 [receptor] by binding.
  Evidence (PMID 38510686; Homo sapiens, colonic epithelial cell): The bacterial cell wall MDP (PGN) is a well-established Toll-like receptor 2 (TLR2) ligand, as demonstrated by the fact that TLR2-deficient mice display defective proinflammatory cytokine responses against PGN.
33. CHUK (Inhibitor of nuclear factor kappa-B kinase subunit alpha) destabilizes NFKBIA by phosphorylation at Ser32 (LLDDRHDsGLDSMKD); acting in IKK-complex.
  Evidence (PMID 9346241; Homo sapiens, HeLa cell): We described the purification of a 900 kda protein kinase complex, the ikb kinase (ikk), that phosphorylates ikbalfa and ikbbeta at the sites that mediate their ubiquitination and degradation
34. CHUK up-regulates the activity of TP53 [nuclear factor] by phosphorylation at Ser20 (PLSQETFsDLWKLLP).
  Evidence (PMID 23343355; Homo sapiens): In the nucleus, IKKalpha enhances p53 mediated GADD45 and BAD gene expressions by phosphorylating p53 at Ser20 and stabilizing p53 protein levels , leading to the induction of apoptosis in response to ROS exposure. PKC-activated nuclear IκB kinaseα promotes the stability of p53 protein and mediates reactive oxygen species-induced apoptosis [ ].
35. CHUK up-regulates the activity of IKBKB by phosphorylation at Ser177 (AKELDQGsLCTSFVG).
  Evidence (PMID 10022904; in vitro): Our data indicate that IKKα stimulates IKKβ kinase activity for the IκBα substrate. Finally, we demonstrate that IKKα can phosphorylate IKKβ in in vitro kinase assays.
36. MAP3K7 (Mitogen-activated protein kinase kinase kinase 7) up-regulates the activity of MAP2K6 by phosphorylation.
  Evidence (PMID 21902831; Homo sapiens): Tak1 can phosphorylate and activate map kinase kinase 3/6 (mkk3/6), and numerous studies have demonstrated a requirement for mkk3/6 activity in the initiation of myoblast differentiation, again in a p38-dependent manner.
37. MAP3K7 up-regulates the activity of IKBKB by phosphorylation at Ser177 (AKELDQGsLCTSFVG); target in IKK-complex.
  Evidence (PMID 11460167; Homo sapiens): Tak1 become activated and then phosphorylates and activates ikk2 which in turn now phosphorylates ikba, marking it for k48-ubiquitination and proteasomal degradation. tak1 kinase complex phosphorylates and activates ikk in a manner that depends on traf6 and ubc13-uev1a our studies suggests that tak1_ acts as an upstream activating kinase for ikkbeta.
38. MAP3K7 up-regulates the activity of IKK-complex (complex) by phosphorylation.
  Evidence (PMID 21232017; Homo sapiens): Tak1 become activated and then phosphorilates and activates ikk2 whic in turn now phosphorylates ikba, marking it for k48-ubiquitination and proteasomal degradation.
39. MAP3K7 up-regulates the activity of MAP2K4 by phosphorylation.
  Evidence (PMID 9278437; Homo sapiens): Mitogen-activated protein kinase kinase 4 (mkk4)/stress-activated protein kinase/extracellular signal-regulated kinase (sek1), a dual-specificity kinase that phosphorylates and activates jnk, synergized with tak1 in activating jnk.Taken together, these results identify TAK1 as a regulator in the HPK1 --> TAK1 --> MKK4/SEK1 --> JNK kinase cascade and indicate the involvement of JNK in the TGF-beta signaling pathway.
40. MAP3K7 up-regulates the activity of MAP2K3 by phosphorylation.
  Evidence (PMID 21902831; Homo sapiens, myoblast): TAK1 can phosphorylate and activate MAP kinase kinase 3/6 (MKK3/6), and numerous studies have demonstrated a requirement for MKK3/6 activity in the initiation of myoblast differentiation, again in a p38-dependent manner.
41. MAP3K7 up-regulates the activity of MAP2K7 by phosphorylation.
  Evidence (PMID 21552290; Homo sapiens): TAK1 also phosphorylates and activates MKK6 and MKK7, leading to the activation of p38 and JNK kinase pathways, which may also contribute to disease pathogenesis (
42. IRAK1 (Interleukin-1 receptor-associated kinase 1) up-regulates the activity of TRAF6 by binding.
  Evidence (PMID 12242293; Homo sapiens): We now find that the phosphorylated IRAK in turn recruits TRAF6 to the receptor complex (complex I), which differs from the previous concept that IRAK interacts with TRAF6 after it leaves the receptor. IRAK then brings TRAF6 to TAK1
43. IRAK1 up-regulates PELI3 by phosphorylation.
  Evidence (PMID 12874243; Homo sapiens): Pellino3 physically interacts with il-1r-associated kinase-1, tnf receptor-associated factor-6, tgf-beta-activated kinase-1, and nf-kappab-inducing kinase in an il-1-dependent manner in the present study, we demonstrate that irak1 and irak4 phosphorylate pellino isoforms in vitro and that phosphorylation greatly enhances pellino's e3 ubiquitin ligase activity.
44. TIRAP (Toll/interleukin-1 receptor domain-containing adapter protein) up-regulates the activity of MYD88 by binding.
  Evidence (PMID 11544529; Homo sapiens): Here we describe a protein, Mal (MyD88-adapter-like), which joins MyD88 as a cytoplasmic TlR-domain-containing protein in the human genome. Mal activates NF-_B, Jun amino-terminal kinase and extracellular signal-regulated kinase-1 and -2.
45. TIRAP up-regulates the activity of TRAF6 by binding.
  Evidence (PMID 19592497; Homo sapiens, BTO:0006328): Mal interaction with TRAF6 is required for NF-κB transactivation
46. XIAP (E3 ubiquitin-protein ligase XIAP) up-regulates the activity of RIPK2 [receptor] by ubiquitination at Lys61 (PLLDSERkDVLREAE).
  Evidence (PMID 31350258; Homo sapiens, HeLa cell): XIAP is the essential E3 for RIPK2 ubiquitination and interacts with RIPK2 through its baculoviral IAP-repeat (BIR).
47. TICAM2 (TIR domain-containing adapter molecule 2) up-regulates the activity of TICAM1 by binding.
  Evidence (PMID 14519765; Homo sapiens, macrophage): Tram binds trif directly and recruits it to tlr4
48. TICAM1 (TIR domain-containing adapter molecule 1) up-regulates the activity of TBK1 by binding.
  Evidence (PMID 14530355; Homo sapiens, HEK-293 cell): Toll/il-1 receptor domain-containing adaptor inducing ifn-beta (trif) associates with tnf receptor-associated factor 6 and tank-binding kinase 1, and activates two distinct transcription factors, nf-kappa b and ifn-regulatory factor-3, in the toll-like receptor signaling
49. IKBKG down-regulates the activity of NFKBIA by phosphorylation at Ser32 (LLDDRHDsGLDSMKD).
  Evidence (PMID 18412279; Homo sapiens, PBMC cell line): IκB components are phosphorylated on two amino-terminal serine residues by the IκB kinase (IKK) complex, composed of two catalytic proteins, IKKα and IKKβ, and the regulatory subunit IKKγ (NEMO, IKBKG). This modification targets IκB for degradation by the proteasome, allowing the release and nuclear translocation of NF-κB.
50. GNB/GNG (complex: GNG2, GNB1) up-regulates PI3K (complex).
  Evidence (PMID 23994464): Similar to PLCβ activation, PI3K-activation by neutrophil GPCRs also occurs primarily through Gβγ subunits, through the unique PI3Kγ isoform which is directly activated by Gβγ dimers
51. AKT (protein family: AKT1, AKT2, AKT3) up-regulates the activity of CREB1 [nuclear factor] by phosphorylation at Ser119 (EILSRRPsYRKILND).
  Evidence (PMID 9829964; Homo sapiens, HEK-293 cell): When overexpressed in serum-stimulated cells, Akt/PKB potently induced Ser-133 phosphorylation of CREB and promoted recruitment of CBP. Correspondingly, Akt/PKB stimulated target gene expression via CREB in a phospho(Ser-133)-dependent manner.
52. AKT (protein family) stabilizes XIAP by phosphorylation at Ser87 (VGRHRKVsPNCRFIN).
  Evidence (PMID 14645242; Homo sapiens, ovary cancer cell): Akt, including akt1 and akt2, interacts with and phosphorylates x-linked inhibitor of apoptosis protein (xiap) at residue serine-87 in vitro and in vivo. Phosphorylation of xiap by akt protects xiap from ubiquitination and degradation in response to cisplatin.
53. AKT (protein family) up-regulates the activity of mTORC1 (complex) by phosphorylation.
  Evidence (PMID 19593385; Mus musculus, 3T3-L1 cell): In examining the requirements for different Akt-mediated phosphorylation sites on TSC2, we find that only TSC2 mutants lacking all five previously identified Akt sites fully block insulin-stimulated mTORC1 signaling in reconstituted Tsc2 null cells, and this mutant also inhibits adipogenesis
54. AKT (protein family) down-regulates FOXO (protein family) [nuclear factor] by phosphorylation.
  Evidence (PMID 21798082; Homo sapiens): Akt inactivates protein degradation by phosphorylating and thus repressing the transcription factors of the foxo family, and stimulates protein synthesis via the mammalian target of rapamycin (mtor) and glycogen synthase kinase 3b (gsk3b).
55. AKT (protein family) down-regulates the activity of GSK3B by phosphorylation at Ser9 (SGRPRTTsFAESCKP).
  Evidence (PMID 9373175; Homo sapiens, HEK-293 cell): Evidence that the inhibition of glycogen synthase kinase-3_ by IGF-1 is mediated by PDK1/PKB-induced phosphorylation of Ser-9
56. CREB1 (Cyclic AMP-responsive element-binding protein 1) [nuclear factor] up-regulates Proliferation (phenotype) (indirect).
  Evidence (PMID 20660310; Mus musculus, lung): Beta-catenin/CBP-driven transcription is critical for maintenance of an undifferentiated/proliferative state
57. CREB1 [nuclear factor] up-regulates Survival (phenotype) (indirect).
  Evidence (PMID 20660310; Homo sapiens): beta-catenin/CBP-driven transcription is critical for maintenance of an undifferentiated/proliferative state
58. TLR2 (Toll-like receptor 2) [receptor] up-regulates the activity of TICAM2 by binding.
  Evidence (PMID 22664090; Mus musculus): To initiate the innate immune response, Toll-like receptors (TLRs) associate with cytoplasmic adaptor proteins through TIR (Toll/interleukin-1 receptor) domain interactions. The four principal signaling adaptor proteins include MyD88, MAL, TRIF and TRAM, and the fifth protein SARM, involved in negative regulation of TLR pathways, is usually considered a part of the TIR domain-containing adaptor protein group
59. TLR2 [receptor] up-regulates the activity of TICAM1 by binding.
  Evidence (PMID 22664090; Mus musculus): To initiate the innate immune response, Toll-like receptors (TLRs) associate with cytoplasmic adaptor proteins through TIR (Toll/interleukin-1 receptor) domain interactions. The four principal signaling adaptor proteins include MyD88, MAL, TRIF and TRAM, and the fifth protein SARM, involved in negative regulation of TLR pathways, is usually considered a part of the TIR domain-containing adaptor protein group
60. TLR2 [receptor] up-regulates the activity of TIRAP by binding.
  Evidence (PMID 22664090; Mus musculus): To initiate the innate immune response, Toll-like receptors (TLRs) associate with cytoplasmic adaptor proteins through TIR (Toll/interleukin-1 receptor) domain interactions. The four principal signaling adaptor proteins include MyD88, MAL, TRIF and TRAM, and the fifth protein SARM, involved in negative regulation of TLR pathways, is usually considered a part of the TIR domain-containing adaptor protein group
61. MAP2K7 (Dual specificity mitogen-activated protein kinase kinase 7) up-regulates MAPK8 by phosphorylation at Thr183 (AGTSFMMtPYVVTRY).
  Evidence (PMID 9312068; Homo sapiens): Jnk is activated by jnk-activating kinase 1 (jnkk1), a dual specificity protein kinase that phosphorylates jnk on threonine 183 and tyrosine 185 residues.
62. MAP2K7 up-regulates the activity of JNK (protein family) by phosphorylation.
  Evidence (PMID 11062067; Homo sapiens): Here we report that MKK4 shows a striking preference for the tyrosine residue (Tyr-185), and MKK7 a striking preference for the threonine residue (Thr-183) in three SAPK1/JNK1 isoforms tested (JNK1 alpha 1, JNK2 alpha 2 and JNK3 alpha 1).
63. IKBKB (Inhibitor of nuclear factor kappa-B kinase subunit beta) destabilizes NFKBIA by phosphorylation at Ser32 (LLDDRHDsGLDSMKD).
  Evidence (PMID 11815618): Nuclear factor-kappaB activation depends on phosphorylation and degradation of its inhibitor protein, IkapapB. The phosphorylation of I_Balpha on Ser32 and Ser36 is initiated by an IkapapB kinase (IKK) complex that includes a catalytic heterodimer composed of I_B kinase 1 (IKK-1) and IkapapB kinase 2 (IKK-2) as well as a regulatory adaptor subunit, NF-kappaB essential modulator.
64. IKBKB destabilizes NFKB1 [nuclear factor] by phosphorylation at Ser923 (DELRDSDsVCDSGVE); target in NfKb-p65/p50.
  Evidence (PMID 10469655; Homo sapiens, fibrosarcoma cell): Ikkbeta phosphorylates p105 resulting in its degradation, which releases tpl2 resulting in activation of the pro-proliferative map kinase- pathway.
65. NFKBIA (NF-kappa-B inhibitor alpha) down-regulates the activity of NfKb-p65/p50 (complex) [nuclear factor] by binding.
  Evidence (PMID 1340770; Homo sapiens): Nf-kappa b is an inducible transcription factor comprised of a 50-kd (p50) and a 65-kd (p65) subunit. Induction of nf-kappa b activity, which is a critical event in many signal transduction pathways, involves release from a cytoplasmic inhibitory protein, i kappa b, followed by translocation of the active transcription factor complex into the nucleus. we demonstrate by in vitro and in vivo methods that the recently cloned i kappa b/mad-3 interacts with both the p50 and p65 subunits of nf-kappa b
66. MAP2K4 (Dual specificity mitogen-activated protein kinase kinase 4) up-regulates the activity of p38 (protein family) by phosphorylation.
  Evidence (PMID 7839144; Chlorocebus aethiops, COS-7 cell): Two human MAP kinase kinases (MKK3 and MKK4) were cloned that phosphorylate and activate p38 MAP kinase.
67. MAP2K4 up-regulates the activity of MAPK14 by phosphorylation at Thr180 (RHTDDEMtGYVATRW).
  Evidence (PMID 7535770; Homo sapiens): Recently, two MAP kinase kinases (MKK3 and MKK4) that activate p38 MAP kinase have been identified. The mechanism of p38 activation is mediated by dual phosphorylation on Thr-180 and Tyr-182
68. MAP2K4 up-regulates the activity of MAPK8 by phosphorylation at Thr183 (AGTSFMMtPYVVTRY).
  Evidence (PMID 9724739; Homo sapiens, HEK-293 cell): MKK4/7, in turn, phosphorylates JNK on residues 183 and 185 (17 –20). Activated JNK phosphorylates its substrates, c-Jun, ATF2, ELK1, and p53
69. MAP2K4 up-regulates the activity of JNK (protein family) by phosphorylation.
  Evidence (PMID 11062067; Homo sapiens): Here we report that mkk4 shows a striking preference for the tyrosine residue (tyr-185), and mkk7 a striking preference for the threonine residue (thr-183) in three sapk1/jnk1 isoforms tested (jnk1 alpha 1, jnk2 alpha 2 and jnk3 alpha 1).
70. MAP2K3 (Dual specificity mitogen-activated protein kinase kinase 3) up-regulates the activity of MAPK14 by phosphorylation at Thr180 (RHTDDEMtGYVATRW).
  Evidence (PMID 8622669; Homo sapiens): Mkk3 is a protein kinase that phosphorylates and activates p38 map kinase but does not phosphorylate the related jnk or erk map kinases.
71. MAP2K3 up-regulates the activity of p38 (protein family) by phosphorylation.
  Evidence (PMID 7839144; Chlorocebus aethiops, COS-7 cell): Two human MAP kinase kinases (MKK3 and MKK4) were cloned that phosphorylate and activate p38 MAP kinase.
72. MAP2K6 (Dual specificity mitogen-activated protein kinase kinase 6) up-regulates the activity of MAPK14 by phosphorylation.
  Evidence (PMID 8974401; Homo sapiens, COS-7 cell): A MAP kinase kinase kinase (MAPKKK), termed ASK1, was identified that activated two different subgroups of MAP kinase kinases (MAPKK), SEK1 (or MKK4) and MKK3/MAPKK6 (or MKK6), which in turn activated stress-activated protein kinase (SAPK, also known as JNK; c-Jun amino-terminal kinase) and p38 subgroups of MAP kinases, respectively.
73. PELI3 (E3 ubiquitin-protein ligase pellino homolog 3) up-regulates the activity of RIPK2 [receptor] by ubiquitination.
  Evidence (PMID 23892723; Homo sapiens, intestinal epithelial cell): Pellino3 directly bound to the kinase RIP2 and catalyzed its ubiquitination
74. MYD88 (Myeloid differentiation primary response protein MyD88) up-regulates the activity of IRAK1 by binding.
  Evidence (PMID 39619146; Homo sapiens, intestinal epithelial cell): MyD88 recruits and activates IL-1 receptor-associated kinase-1 (IRAK-1), which subsequently leads to the activation of TNF receptor-associated factor 6 (TRAF6).
  Evidence (PMID 10217414; Mus musculus, EL-4 cell): Interleukin-1 (il-1) stimulates the association of the il-1 receptor-associated protein kinase (irak) with the heterodimer of il-iri and il-iracp via the adapter protein myd88. Myd88 binds to both irak (il-1 receptor-associated kinase) and the heterocomplex (the signaling complex) of the two receptor chains and thereby mediates the association of irak with the receptor.
75. NOD2 (Nucleotide-binding oligomerization domain-containing protein 2) up-regulates the activity of ATG16L1 by binding.
  Evidence (PMID 19898471; Homo sapiens, HeLa cell): By a mechanism independent of the adaptor RIP2 and transcription factor NF-kappaB, Nod1 and Nod2 recruited the autophagy protein ATG16L1 to the plasma membrane at the bacterial entry site. Our results link bacterial sensing by Nod proteins to the induction of autophagy and provide a functional link between Nod2 and ATG16L1, which are encoded by two of the most important genes associated with Crohn's disease.
76. NOD2 up-regulates the activity of RIPK2 [receptor] by binding.
  Evidence (PMID 17355968; Homo sapiens): The function of NOD2 could be to recruit RICK at the plasma membrane to form an active complex able to activate part of the NF-κB pathway. NOD2 induces a membrane recruitment of RICK that is dependent on a CARD-CARD interaction.
77. NOD2 increases the expression of IRF4 [nuclear factor] by transcriptional regulation (indirect).
  Evidence (PMID 24670424; Homo sapiens, HEK-293T cell): NOD2 activation results in increased interferon regulatory factor 4 (IRF4) expression
78. TBK1 (Serine/threonine-protein kinase TBK1) destabilizes NFKBIA by phosphorylation at Ser36 (RHDSGLDsMKDEEYE).
  Evidence (PMID 11815618; Homo sapiens): Nuclear factor-kappaB activation depends on phosphorylation and degradation of its inhibitor protein, IkapapB. TBK-1 and IKK-i phosphorylate Ser36 of IkappaBalpha.
79. TRAF6 (TNF receptor-associated factor 6) up-regulates TICAM1 by polyubiquitination.
  Evidence (PMID 20047764; Homo sapiens): Here, we show that the TRAF family proteins directly bind TICAM-1 and demonstrate that TRAF2 and TRAF6 bind different sites of the N-terminal TICAM-1 and accelerate its polyubiquitination. we speculate that polyubiquitination of TICAM-1 by TRAF2 and TRAF6 is required for TICAM-1 to induce IRF-3 and NF-κB activation. This is supported by the observation that polyubiquitination of TICAM-1 was required for TRAF3-binding to TICAM-1
80. TRAF6 up-regulates the activity of MAP3K7 by ubiquitination at Lys34 (NFEEIDYkEIEVEEV).
  Evidence (PMID 18758450; Homo sapiens): Intriguingly, TGF-beta-induced TRAF6-mediated Lys 63-linked polyubiquitylation of TAK1 Lys 34 correlates with TAK1 activation. Our data show that TGF-beta specifically activates TAK1 through interaction of TbetaRI with TRAF6, whereas activation of Smad2 is not dependent on TRAF6.
81. TRAF6 up-regulates the activity of TAB1 by binding.
  Evidence (PMID 25290089; Homo sapiens): The irak1/traf6 complex can also activate jnk and p38 signalling through assembly of a catalytically active tab2-tab3-tak1 complex.
82. TRAF6 up-regulates the activity of TAB2 by binding.
  Evidence (PMID 25290089; Homo sapiens): The irak1/traf6 complex can also activate jnk and p38 signalling through assembly of a catalytically active tab2-tab3-tak1 complex.
83. ATG12/5/16L1 (complex: ATG12, ATG16L1, ATG5) up-regulates Autophagosome_formation (phenotype) (indirect).
  Evidence (PMID 23321721; in vitro): Dissecting the role of the Atg12-Atg5-Atg16 complex during autophagosome formation
84. IKK-complex (complex: IKBKB, CHUK, IKBKG) down-regulates the activity of IKBKG by phosphorylation at Ser85 (ELLHFQAsQREEKEF); target in IKK-complex.
  Evidence (PMID 17977820; Homo sapiens): In this study we analyze the ikkbeta-mediated phosphorylation of the ikk-binding domain of nemo. In vitro, ikkbeta phosphorylates three serine residues in the domain of nemo at positions 43, 68, and 85. However, mutational analysis revealed that only the phosphorylation of serine 68 in the center of the ikk-binding domain plays an essential role for the formation and the function of the ikk complex. Thus, ser(68) phosphorylation attenuates the amino-terminal dimerization of nemo as well as the ikkbeta-nemo interaction. I
85. IKK-complex (complex) down-regulates NFKBIA by phosphorylation at Ser32 (LLDDRHDsGLDSMKD).
  Evidence (PMID 9346241; Homo sapiens): We described the purification of a 900 kda protein kinase complex, the ikb kinase (ikk), that phosphorylates ikbalfa and ikbbeta at the sites that mediate their ubiquitination and degradation
86. IKK-complex (complex) destabilizes NFKBIA by phosphorylation at Ser36 (RHDSGLDsMKDEEYE).
  Evidence (PMID 9346241; Homo sapiens, HeLa cell): We described the purification of a 900 kda protein kinase complex, the ikb kinase (ikk), that phosphorylates ikbalfa and ikbbeta at the sites that mediate their ubiquitination and degradation
87. PI3K (complex: PIK3R1, PIK3CA) up-regulates the quantity of PIP3 (small molecule) [receptor] by chemical modification.
  Evidence (PMID 24647478; Homo sapiens): Stimulation of tyrosine kinase receptors initiates a signaling cascade that activates pi3k. Activated pi3k uses pip2 to generate pip3, 24647478
88. mTORC1 (complex: MTOR, RPTOR, DEPTOR, AKT1S1, MLST8) up-regulates Proliferation (phenotype) (indirect).
  Evidence (PMID 20508131; Homo sapiens, HEK-293 cell): The mammalian target of rapamycin complex 1 (mTORC1) integrates mitogen and nutrient signals to control cell proliferation and cell size.
89. TP53 (Cellular tumor antigen p53) [nuclear factor] up-regulates Apoptosis (phenotype) (indirect).
  Evidence (PMID 24212651; Homo sapiens): P53 is a nuclear transcription factor with a pro-apoptotic function
90. FOXO (protein family: FOXO6, FOXO3, FOXO4, FOXO1) [nuclear factor] down-regulates Proliferation (phenotype) (indirect).
  Evidence (PMID 14976264; Homo sapiens, HEK-293 cell): Sirt1 increased foxo3's ability to induce cell cycle arrest and resistance to oxidative stress
91. PIP3 (small molecule) [receptor] up-regulates the activity of AKT (protein family) by relocalization.
  Evidence (PMID 23633519; Homo sapiens, prostate gland cancer cell): Akt is a serine-threonine protein kinase that plays important roles in cell growth, proliferation and apoptosis. It is activated after binding to phosphatidylinositol phosphates pips) with phosphate groups at positions 3,4 and 3,4,5 on the inositol ring.
92. MAPK8 (Mitogen-activated protein kinase 8) up-regulates the activity of ITCH by phosphorylation at Ser240 (RRVSGNNsPSLSNGG).
  Evidence (PMID 16446428; Homo sapiens, HEK-293 cell): Itch undergoes JNK1-mediated phosphorylation that greatly enhances its enzymatic activity. To investigate how phosphorylation activates an E3 Ub ligase we have identified the JNK1 phosphorylation sites within Itch as S199, S232, and T222
93. TAB1 (TGF-beta-activated kinase 1 and MAP3K7-binding protein 1) up-regulates p38 (protein family) by binding.
  Evidence (PMID 25290089; Homo sapiens): The irak1/traf6 complex can also activate jnk and p38 signalling through assembly of a catalytically active tab2-tab3-tak1 complex.
94. MAPK14 (Mitogen-activated protein kinase 14) up-regulates the activity of RPS6KA5 by phosphorylation at Ser360 (TEMDPTYsPAALPQS).
  Evidence (PMID 15568999; Homo sapiens): Msk1 (mitogen- and stress-activated protein kinase) is a kinase activated in cells downstream of both the erk1/2 (extracellular-signal-regulated kinase) and p38 mapk (mitogen-activated protein kinase) cascades. In the present study, we show that, in addition to being phosphorylated on thr-581 and ser-360 by erk1/2 or p38, msk1 can autophosphorylate on at least six sites
95. TAB2 (TGF-beta-activated kinase 1 and MAP3K7-binding protein 2) up-regulates the activity of MAP3K7 by binding.
  Evidence (PMID 8638164; Homo sapiens): The yeast two-hybrid system has now revealed two human proteins, termed tab1 and tab2 (for tak1 binding protein), that interact with tak1. Overproduction of tab1 enhanced activity of the plasminogen activator inhibitor 1 gene promoter, which is regulated by tgf-beta, and increased the kinase activity of tak1. . These results define tab2 as an adaptor linking tak1 and traf6 and as a mediator of tak1 activation in the il-1 signaling pathway . taken together, these results indicate that polyubiquitination of rip1 mediates the independent recruitment of tab2 and nemo, which in turn recruits tak1 and ikk, respectively, to tnf-r1.
96. JNK (protein family: MAPK8, MAPK9, MAPK10) up-regulates the activity of JUN [nuclear factor] by phosphorylation at Ser63 (KNSDLLTsPDVGLLK).
  Evidence (PMID 21561061; Homo sapiens, HuH-7 cell): 3b Induces Phosphorylation of c-Jun (Ser-63) throughActivation of the JNK Pathway.  An enhanced phosphorylation of JNK and MEK4 was observed in cells expressing 3b ascompared to control cells expressing GFP
97. p38 (protein family: MAPK13, MAPK12, MAPK11, MAPK14) up-regulates TP53 [nuclear factor] by phosphorylation.
  Evidence (PMID 17254968; Homo sapiens, skin cancer cell; inferred from 70% family members): We show that prak activates p53 by direct phosphorylation.
98. IRF4 (Interferon regulatory factor 4) [nuclear factor] down-regulates the activity of RIPK2 [receptor] by binding.
  Evidence (PMID 24670424; Homo sapiens, HEK-293T cell): These studies demonstrate that inhibition of RICK (RIPK2) polyubiquitination by IRF4 involves polyubiquitination of the kinase domain of RICK and this inhibition is facilitated by binding of IRF4 to the kinase and/or intermediate domains of RICK.
99. NfKb-p65/p50 (complex: NFKB1, RELA) [nuclear factor] increases the expression of TNF [extracellular] by transcriptional regulation (indirect).
  Evidence (PMID 20219869; Homo sapiens, skeletal muscle): Once in the nucleus, NF-kB can induce the transcription of iNOS, TNF-alpha, and IL-1, which may then promote further NF-kB activation, as well as elevate the expression of other inflammatory mediators such as CCL2 and IL-6.
100. NfKb-p65/p50 (complex) [nuclear factor] up-regulates IL6 [extracellular] by transcriptional regulation (indirect).
  Evidence (PMID 20086235; Homo sapiens, macrophage): Both NF-κBs bind to a conserved DNA motif (80) that is found in numerous IL-1–responsive genes, in particular the ones encoding IκBα (81), IL-6 (82), IL-8 (18, 83,84), monocyte chemoattractant protein 1 (MCP1) (28), and cyclooxygenase 2 (COX2)
101. NfKb-p65/p50 (complex) [nuclear factor] increases the expression of CCL20 [extracellular] by transcriptional regulation.
  Evidence (PMID 22319003): Combined stimulation with IL-6, sIL-6R, and IL-17 increased the recruitment of phosphorylated NF-B to the CCL20 promoter, increased binding of coactivators such as p300 and CBP, and enhanced H3 and H4 histone acetylation, consistent with a transcriptionally active gene.
102. NfKb-p65/p50 (complex) [nuclear factor] up-regulates CCL2 [extracellular] by transcriptional regulation (indirect).
  Evidence (PMID 20086235; Homo sapiens, macrophage): Both NF-κBs bind to a conserved DNA motif (80) that is found in numerous IL-1–responsive genes, in particular the ones encoding IκBα (81), IL-6 (82), IL-8 (18, 83,84), monocyte chemoattractant protein 1 (MCP1) (28), and cyclooxygenase 2 (COX2)
103. NfKb-p65/p50 (complex) [nuclear factor] up-regulates the quantity of IL1B [extracellular] by transcriptional regulation.
  Evidence (PMID 8021507; Homo sapiens, U-937 cell): In these studies, we show that NF-kappa B induces transcription from the human pro-IL-1 beta (IL-1 beta) gene.
104. NfKb-p65/p50 (complex) [nuclear factor] up-regulates Inflammation (phenotype) (indirect).
  Evidence (PMID 20457564; Homo sapiens): The nuclear factor NF-kappaB pathway has long been considered a prototypical proinflammatory signaling pathway, largely based on the role of NF-kappaB in the expression of proinflammatory genes including cytokines, chemokines, and adhesion molecules.
105. NfKb-p65/p50 (complex) [nuclear factor] increases the expression of miR-155 (microRNA) by transcriptional regulation (indirect).
  Evidence (PMID 18619954; Mus musculus): We found that directed expression of MRFs in the neural tube of chicken embryos induced ectopic expression of miR-1 and miR-206. Conversely, the lack of Myf5 but not of MyoD resulted in a loss of miR-1 and miR-206 expression.
106. NfKb-p65/p50 (complex) [nuclear factor] up-regulates NOS2 by transcriptional regulation (indirect).
  Evidence (PMID 20219869; skeletal muscle): Once in the nucleus, NF-kB can induce the transcription of iNOS, TNF-alpha, and IL-1, which may then promote further NF-kB activation, as well as elevate the expression of other inflammatory mediators such as CCL2 and IL-6.
107. NfKb-p65/p50 (complex) [nuclear factor] increases the expression of NLRP3 inflammasome (complex) by transcriptional regulation (indirect).
  Evidence (PMID 28531279; Homo sapiens): The activation of NLRP3 inflammasomes in macrophages requires two stimuli. The first signal, called priming, is provided by an inflammatory stimulus such as TLRs and TNF-α receptor (TNFR) that leads to NF-κB-mediated NLRP3 expression and post-translational modifications of NLRP3
108. RPS6KA5 (Ribosomal protein S6 kinase alpha-5) up-regulates NfKb-p65/p50 (complex) [nuclear factor] by phosphorylation.
  Evidence (PMID 12628924; Homo sapiens): Transcriptional activation of the nf-kappab p65 subunit by mitogen- and stress-activated protein kinase-1 (msk1)mutational analysis of p65 revealed ser276 as a target for phosphorylation and transactivation in response to tnf. Moreover, we identified msk1 as a nuclear kinase for p65, since msk1 associates with p65 in a stimulus-dependent way and phosphorylates p65 at ser276.
109. NOS2 (Nitric oxide synthase, inducible) up-regulates nitric oxide (small molecule) (indirect).
  Evidence (PMID 7537672; Homo sapiens): Activation with lipopolysaccharide induces macrophages to produce the enzymes arginase and nitric oxide (NO) synthase. Both enzymes use as a substrate the ammino acid L-arginine, which can be either hydrolyzed by arginase to urea and ornithine or oxidized by NO synthase to NO and citrulline
110. ITCH (E3 ubiquitin-protein ligase Itchy homolog) up-regulates the activity of RIPK2 [receptor] by binding.
  Evidence (PMID 40185717; Homo sapiens, HCT-116 cell): ITCH preferentially binds to RIPK2, promoting its K63-linked ubiquitination while simultaneously protecting YAP protein levels and maintaining its nuclear localization in CRC cells.
111. NLRP3 inflammasome (complex: CASP1, NLRP3, PYCARD) up-regulates Inflammation (phenotype) (indirect).
  Evidence (PMID 32133002; Homo sapiens): Both the NLRP3 inflammasome activation and the subsequent inflammation play significant roles in defending against viral infections. However, aberrant NLRP3 inflammasome activation or chronic inflammation can also lead to severe pathological injury. Accordingly, activation of the NLRP3 inflammasome and its associated inflammation is a double-edged sword for host to defense viral infection. Modulating the NLRP3 inflammasome activity can prove to be a promising strategy for the intervention of viral diseases.
112. miR-155 (microRNA) increases the expression of JUN [nuclear factor] by post transcriptional regulation.
  Evidence (PMID 24708856; Homo sapiens): We found overexpression of miR-155 led to increase in cJUN, FOS and TRIB2, and decrease in MEIS1, GFI1, cMYC and JARID2.
113. JUN (Transcription factor Jun) [nuclear factor] down-regulates Apoptosis (phenotype) (indirect).
  Evidence (PMID 12553907; Mus musculus): In contrast, c-Jun is required for the survival of liver tumor cells. Reduced tumor formation strictly correlated with high apoptotic indices in c-Jun-deficient tumors, suggesting that increased apoptosis in c-Jun-deficient liver tumors is the primary cause for impaired tumorigenesis.
114. nitric oxide (small molecule) up-regulates M1_polarization (phenotype) [extracellular] (indirect).
  Evidence (PMID 24669294): While investigating the factors that regulate macrophage arginine metabolism, Mills and colleagues found that macrophages activated in mouse strains with Th1 and Th2 backgrounds differed qualitatively in their ability to respond to the classic stimuli IFN-γ or lipopolysaccharide (LPS) or both and defined an important metabolic difference in the pathway: M1 macrophages made the toxic nitric oxide (NO), whereas M2 macrophages made the trophic polyamines

Genes: AKT1, AKT1S1, AKT2, AKT3, ATG12, ATG16L1, ATG5, BIRC3, CASP1, CCL2, CCL20, CHUK, CREB1, DEPTOR, EEF1A1, FOXO1, FOXO3, FOXO4, FOXO6, GNB1, GNG2, GSK3B, IKBKB, IKBKG, IL1B, IL6, IRAK1, IRF4, ITCH, JUN, MAP2K3, MAP2K4, MAP2K6, MAP2K7, MAP3K7, MAPK10, MAPK11, MAPK12, MAPK13, MAPK14, MAPK8, MAPK9, MLST8, MTOR, MYD88, NFKB1, NFKBIA, NLRP3, NOD2, NOS2, PELI3, PIK3CA, PIK3R1, PRKACA, PRKACB, PRKACG, PRR5, PYCARD, RBCK1, RELA, RICTOR, RIPK2, RNF31, RPS6KA5, RPTOR, SLC15A1, SLC15A4, TAB1, TAB2, TBK1, TICAM1, TICAM2, TIRAP, TLR2, TLR4, TNF, TP53, TRAF6, XIAP